TGFB2: innate immunity interactions
Curated in InnateDB. Organism: Homo sapiens.

A2M interacts with TGFB2 (physical association). comigration in non denaturing gel electrophoresis, PMID 9780213